Drug group: Clindamycin
KEGG drug group DG00435

Class:
* Antibacterial
* DG01578  Lincosamide antibiotic

Members:
* D00277  Clindamycin (USAN/INN)  <US>
* D01073  Clindamycin phosphate (JP19/USP)  <JP/US>
* D01990  Clindamycin palmitate hydrochloride (JAN/USP)  <US>
* D02132  Clindamycin hydrochloride (JP19/USP)  <JP/US>
* D10531  Clindamycin phosphate hydrate (JAN)

Comment:
* ATC code: D10AF01 G01AA10 J01FF01
